Proposed mechanisms accounting for resistance to inhibitors of the PI3K pathway
The PI3K/Akt/mTOR pathway in ovarian cancer: therapeutic opportunities and challenges. Bianca Cheaib, et al. Chin J Cancer. 2015 Jan;34(1):4-16. PMC4302085, F2

① Selective blockade of mTORC1 by rapalogs increases mTORC2 and results in the positive feedback activation of pAkt. ② Inhibition of mTOR removes the basal inhibition of IRS-1, which is now free to bind to and activate IGF-1R and promote PI3K activation. ③ In the presence of constitutive activation of KRAS, abrogation of the PI3K pathway alone does not inhibit cancer cell growth. IRS-1, insulin receptor substrate-1. Other abbreviations as in .

Possible Homo sapiens genes, matched automatically to the figure's text: EGFR, IGF1R, KRAS, MTOR, IRS1
Possible Mus musculus genes, matched automatically to the figure's text: Egfr, Kras, Mtor, Rictor, Irs1
